One subsystem of iIS312_Epimastigote, a genome-scale metabolic model of Trypanosoma cruzi Dm28c: 1 reaction and 1 gene.

1. 3-hydroxyacyl-CoA dehydrogenase
   3-Hydroxy-2-methylpropanoate + NAD+ ⇌ H+ + S Methylmalonate semialdehyde + NADH  (mitochondria)
   Genes: TCDM_04758

Subsystem: *Caprolactam Degradation